Variant: UNG mutation
KEGG variant 7374v1, Homo sapiens
Type: Loss of function
Gene: UNG  uracil DNA glycosylase

Variations:
mutations; OmimVar: 191525

Networks:
Base excision repair (nt06504)

Diseases:
Immunodeficiency with hyper-IgM (H00086)

References:
Kavli B et al. B cells from hyper-IgM patients carrying UNG mutations lack ability to remove uracil from ssDNA and have elevated genomic uracil. J Exp Med 201:2011-21 (2005) PMID:15967827
